Compound: 9-Hydroxy-3,5,7,11,13,15,17-octaoxo-nonadecanoyl-[acp]
KEGG compound C12361

Properties
- Formula: C19H23O9SR

Classification
- Lipids > FA  Fatty acyls > FA07 Fatty esters > FA0706 Fatty acyl ACPs

Cross-references
- PubChem: 582751
- ChEBI: 31151
